# PRKCB protein (gene PRKCB, UniProt A5D7N0, BMDBP01211)

Organism: Bos taurus
Type: enzyme
EC: 2.7.11.13
General function: Involved in ATP binding
Specific function: ATP + a protein = ADP + a phosphoprotein

## Associated metabolites
Zinc; ADP

## Pathways
BCR Signaling Pathway (SMP0120940); Cadmium Induces DNA Synthesis and Proliferation in Macrophages (SMP0108212); EGF Signalling Pathway (SMP0120924); GnRH Signaling Pathway (SMP0120925); Histamine H1 Receptor Activation (SMP0108002); Intracellular Signalling Through Adenosine Receptor A2a and Adenosine (SMP0108174); Intracellular Signalling Through Adenosine Receptor A2b and Adenosine (SMP0108178); Ion Channel and Phorbal Esters Signaling Pathway (SMP0120945); T Cell Receptor Signaling Pathway (SMP0120935)